# M13: Neprilysin
Class: enzyme

Members:
- Endothelin-converting enzyme 1: ECE1 (endothelin converting enzyme 1)
- Endothelin-converting enzyme 2: ECE2 (endothelin converting enzyme 2)
- Neutral endopeptidase: MME (membrane metalloendopeptidase)